Curated chemical-gene interactions, Comparative Toxicogenomics Database
Organism: Rattus norvegicus

Interactions in context:
- [AKR1B8 protein co-treated with NADP] affects the oxidation of the compound (PMID 18845131)

Compound: 1-hexanol (MeSH C036260)
